Pathway figure: Exosomes from different MSCs mediate PCD in myocardial cells after myocardial infarction
Paper: Mechanisms and Optimization Strategies of Paracrine Exosomes from Mesenchymal Stem Cells in Ischemic Heart Disease. Xiaorong Yin, et al. Stem Cells Int. 2023;2023(NA). PMC10686715, F2
Possible Homo sapiens genes, matched automatically to the figure's text: PTEN, MSC, STEAP3, MTOR, BAX, ATG5, TRAF3, NLRP3

Caption: Exosomes from different MSCs mediate PCD in myocardial cells after myocardial infarction. MiR-144 and miR-486-5p in exosomes derived from bone marrow mesenchymal stem cells (BMMSC-Exos) and miR-21 in endometrial exosomes derived from mesenchymal stem cells (MSC-Exos) can inhibit apoptosis of hypoxic cardiomyocytes by targeting the PTEN/PI3K/AKT signaling pathway. MiR-21a-5p and miR-25-3p in BMMSC-Exos can reduce the apoptosis of hypoxic cardiomyocytes by downregulating the expression of proapoptotic genes such as FasL, PDPD4, Peli1, and PTEN. MiR-129-5p in BMMSC-Exos inhibits cardiomyocyte apoptosis by regulating the TRAF3/NF-κB signaling pathway. BMMSC-Exos induce autophagy in cardiomyocytes by activating the AMPK/mTOR and AKT/mTOR signaling pathways. Human BMMSC-Exos inhibit pyroptosis by inhibiting the expression of Caspase-1 and NLRP3. Moreover, miR-182-5p in BMMSC-Exos inhibit pyroptosis by inhibiting the expression of GSDMD. MiR-100-5p in exosomes derived from human umbilical cord mesenchymal stem cells (hUCMSC-Exos) inhibit pyroptosis by inhibiting the expression of FOXO3. HUCMSC-Exos reduce ischemic hypoxia-induced iron death in cardiomyocytes by targeting DMT1. LncRNA-UCA1 in human MSC-Exos and Lnc A2M-AS1 in human BMMSC-Exos inhibit myocardial cell apoptosis by adjusting the miR-873-5p/XIAP axis and miR-556-5p/XIAP axis, respectively
